PPP1R26 (KIAA0649)
Signalling relations curated in SPIKE. Organism: Homo sapiens.

Interacts with: UTP20 (Y2H) [PMID 17145710]; PPP1CA (Y2H) [PMID 15231748]; CELSR3 (Y2H) [PMID 17145710]